Disulfoton
Rattus norvegicus, Comparative Toxicogenomics Database, MeSH D004222

Disulfoton results in decreased expression of mRNA:
- Ache, Chrna1, Eno3 (PMID 12935443)
- Chrm1, Chrm2, Chrm3 (PMID 8856746)

Disulfoton results in decreased activity of protein:
- Ache (PMID 8856746)

Disulfoton results in increased expression of mRNA:
- Eno2 (PMID 12935443)
